Organism: Homo sapiens

Regulation collected from pathway and interaction resources:
- ULK1 (Serine/threonine-protein kinase ULK1) activates [this gene product] [PhosphoSite, REACH, SIGNOR, iPTMnet; PMID 25266655, 27934868]
- BECN1+PIK3C3+PIK3R4+UVRAG complex activates [this gene product] [SPIKE; PMID 21068542]
- PRKAA1 (5'-AMP-activated protein kinase catalytic subunit alpha-1) acts on [this gene product] [PhosphoSite, iPTMnet; PMID 25266655]
- PRKAA1+PRKAA2+PRKAB1+PRKAB2+PRKAG1+PRKAG2+PRKAG3 complex activates [this gene product] [SIGNOR; PMID 25266655]
- PRKAG2 (5'-AMP-activated protein kinase subunit gamma-2) acts on [this gene product] [SIGNOR; PMID 25266655]
- SRC (Proto-oncogene tyrosine-protein kinase Src) activates [this gene product] [PhosphoSite, REACH, SIGNOR, Sparser, iPTMnet; PMID 27934868]
- SUPT20H (Transcription factor SPT20 homolog) activates [this gene product] [IntAct, Lit-BM-17, SPIKE; PMID 19893488]
- TP63 (Tumor protein 63) acts on [this gene product] [ARN; PMID 22356768]
- hsa-miR-34a targets the mRNA of [this gene product] [miRDeathDB, ncRDeathDB; PMID 22081425, 22902544]
- hsa-miR-34a* targets the mRNA of [this gene product] [miRDeathDB, ncRDeathDB; PMID 22081425, 22902544]
- hsa-miR-20;hsa-miR-20a targets the mRNA of [this gene product] [ncRDeathDB; PMID 25485521]
- hsa-miR-20a-3p targets the mRNA of [this gene product] [ncRDeathDB; PMID 25485521]
- hsa-miR-885-3p targets the mRNA of [this gene product] [ncRDeathDB; PMID 22902544]
- Phosphorylation at Tyr8 by SRC [PhosphoSite, REACH, SIGNOR, Sparser; PMID 27934868]
- Phosphorylation at Ser14 by ULK1 [PhosphoSite, REACH, SIGNOR; PMID 27934868]
- Phosphorylation at Tyr15 by SRC [PhosphoSite, REACH, Sparser; PMID 27934868]
- Phosphorylation at Ser761 by ULK1 [PhosphoSite, SIGNOR; PMID 25266655]; PRKAG2 [PhosphoSite, SIGNOR; PMID 25266655]; PRKAG1 [PhosphoSite, SIGNOR; PMID 25266655]; PRKAG3 [PhosphoSite, SIGNOR; PMID 25266655]; PRKAA1 [PhosphoSite, SIGNOR; PMID 25266655]; PRKAB1 [PhosphoSite, SIGNOR; PMID 25266655]; PRKAB2 [PhosphoSite, SIGNOR; PMID 25266655]; PRKAA2 [PhosphoSite, SIGNOR; PMID 25266655]
- Binding partners, no direction known: AP2M1 [HINT, IntAct; PMID 24603492, 37219487, 33436498, 34799561, 37100772]; [this gene product] [BioGRID, HINT; PMID 27663665, 32610138, 33106659, 34369648]; SRCAP [HPRD, SPIKE; PMID 16169070]

Intercellular roles and location: cell surface, extracellular, intracellular, peripheral, transmembrane

Target: ATG9A
Identifier: Q7Z3C6
Protein name: Autophagy-related protein 9A